Ligand: compound 24d [PMID: 23357634]
Type: synthetic organic

Targets:
- mGlu5 receptor [Grm5] (allosteric modulator, negative; pKi 7.5; rat; PMID 23357634)
- mGlu5 receptor [GRM5] (allosteric modulator, negative; pIC50 7.6; human; PMID 23357634)